FUT6 (4-galactosyl-N-acetylglucosaminide 3-alpha-L-fucosyltransferase FUT6, P51993, 1), Homo sapiens
============================================================

Lipid metabolism enzyme curated in SwissLipids (SLP:000001436). Curated reactions: 3.

- alpha-N-acetylneuraminosyl-(2->3)-beta-D-galactosyl-(1->4)-N-acetyl-beta-D-glucosaminyl-(1->3)-beta-D-galactosyl-(1->4)-N-acetyl-beta-D-glucosaminyl-(1->3)-beta-D-galactosyl-(1->4)-beta-D-glucosyl-(11')-ceramide + GDP-beta-L-fucose => H+ + GDP + alpha-N-acetylneuraminosyl-(2->3)-beta-D-galactosyl-(1->4)-[alpha-L-fucosyl-(1->3)]-N-acetyl-beta-D-glucosaminyl-(1->3)-beta-D-galactosyl-(1->4)-N-acetyl-beta-D-glucosaminyl-(1->3)-beta-D-galactosyl-(1->4)-beta-D-glucosyl-(11')-ceramide [RHEA:48357]
- beta-D-galactosyl-(1->4)-N-acetyl-beta-D-glucosaminyl-(1->3)-beta-D-galactosyl-(1->4)-N-acetyl-beta-D-glucosaminyl-(1->3)-beta-D-galactosyl-(1->4)-beta-D-glucosyl-(11')-ceramide + GDP-beta-L-fucose => beta-D-galactosyl-(1->4)-N-acetyl-beta-D-glucosaminyl-(1->3)-beta-D-galactosyl-(1->4)-[alpha-L-fucosyl-(1->3)]-N-acetyl-beta-D-glucosaminyl-(1->3)-beta-D-galactosyl-(1->4)-beta-D-glucosyl-(11')-ceramide + GDP + H+ [RHEA:48365]
- GDP-beta-L-fucose + beta-D-galactosyl-(1->4)-N-acetyl-beta-D-glucosaminyl-(1->3)-beta-D-galactosyl-(1->4)-N-acetyl-beta-D-glucosaminyl-(1->3)-beta-D-galactosyl-(1->4)-beta-D-glucosyl-(11')-ceramide => H+ + GDP + beta-D-galactosyl-(1->4)-[alpha-L-fucosyl-(1->3)]-N-acetyl-beta-D-glucosaminyl-(1->3)-beta-D-galactosyl-(1->4)-N-acetyl-beta-D-glucosaminyl-(1->3)-beta-D-galactosyl-(1->4)-beta-D-glucosyl-(11')-ceramide [RHEA:48369]